Cytochrome b5 (gene CYB5A, UniProt P00167, HMDBP02808, locus 18q23); also called MCB5, Microsomal cytochrome b5 type A

Organism: Homo sapiens
Location: Isoform 2:Cytoplasm
General function: Involved in heme binding
Specific function: Cytochrome b5 is a membrane bound hemoprotein which function as an electron carrier for several membrane bound oxygenases
Domains: Cyt-b5 (PF00173)

Associated metabolites:
Heme

Gene Ontology:
Function: cation binding; iron ion binding; heme binding; transition metal ion binding; binding; metal ion binding; ion binding

References:
PMID 15489334, PMID 16177791, PMID 3178851, PMID 1712589, PMID 7733981, PMID 4030743, PMID 4993957, PMID 5062820, PMID 4770377, PMID 2752049, PMID 8168836